MAP kinase-activating death domain protein (gene MADD, UniProt Q8WXG6, HMDBP08478, locus 11p11.2); also called Differentially expressed in normal and neoplastic cells, Insulinoma glucagonoma clone 20, Rab3 GDP/GTP exchange factor

Organism: Homo sapiens
Location: Membrane; Multi-pass membrane protein
General function: Involved in death receptor binding
Specific function: Plays a significant role in regulating cell proliferation, survival and death through alternative mRNA splicing. Isoform 5 shows increased cell proliferation and isoform 2 shows decreased. Converts GDP-bound inactive form of RAB3A, RAB3C and RAB3D to the GTP-bound active forms. Component of the TNFRSF1A signaling complex:MADD links TNFRSF1A with MAP kinase activation. Plays an important regulatory role in physiological cell death (TNF-alpha-induced, caspase-mediated apoptosis); isoform 1 is susceptible to inducing apoptosis, isoform 5 is resistant and isoform 3 and isoform 4 have no effect
Domains: dDENN (PF03455), DENN (PF02141), uDENN (PF03456)

Associated metabolites:
Guanosine triphosphate; Guanosine diphosphate

References:
PMID 15489334, PMID 18669648, PMID 19690332, PMID 19369195, PMID 9205841, PMID 8988362, PMID 9115275, PMID 9796103, PMID 11577081, PMID 14735464, PMID 14716293, PMID 15007167